MNXR116192: reaction in the MetaNetX namespace

Reaction: nitrite (MNXM107) + NAD(P) (MNXM137) + 1-mononitroglycerol (MNXM734197) = NAD(P)H (MNXM162231) + 1,3-dinitroglycerol (MNXM32290)
Not balanced or not checked.
Compounds:
- nitrite (MNXM107; chebi:16301), NO2, charge -1, SMILES O=N[O-]
- NAD(P) (MNXM137; metacycM:NAD-P-OR-NOP), C21H25N7O14P2*, charge -1, SMILES [*]O[C@@H]1[C@H](O)[C@@H](COP(=O)([O-])OP(=O)([O-])OC[C@H]2O[C@@H]([N+]3=CC=CC(C(N)=O)=C3)[C@H](O)[C@@H]2O)O[C@H]1N1C=NC2=C(N)N=CN=C21
- 1-mononitroglycerol (MNXM734197; metacycM:CPD-147), C3H7NO5, charge 0, SMILES O=[N+]([O-])OC[C@@H](O)CO
- NAD(P)H (MNXM162231; metacycM:NADH-P-OR-NOP), C21H26N7O14P2*, charge -2, SMILES [*]O[C@@H]1[C@H](O)[C@@H](COP(=O)([O-])OP(=O)([O-])OC[C@H]2O[C@@H](N3C=CCC(C(N)=O)=C3)[C@H](O)[C@@H]2O)O[C@H]1N1C=NC2=C1N=CN=C2N
- 1,3-dinitroglycerol (MNXM32290; chebi:18921), C3H6N2O7, charge 0, SMILES O=[N+]([O-])OCC(O)CO[N+](=O)[O-]
EC numbers: 1.7.1; 4.99.1.-

The same reaction in each source database:
- MetaCyc R202-RXN: 1,3-dinitroglycerol + NAD(P)H => 1-mononitroglycerol + nitrite + NAD(P)+
- ModelSEED rxn41527: H+ + 1,2,3-propanetriol 1,3-dinitrate + NADH-P-OR-NOP = Nitrite + 1-mononitroglycerin + NAD-P-OR-NOP
